# (+)-beta-caryophyllene/(+)-caryolan-1-ol synthase
KEGG ortholog K18111
Symbol: gcoA
EC: 4.2.3.89, 4.2.1.138

[Reactions catalysed]
(+)-beta-Caryophyllene + H2O <=> (+)-Caryolan-1-ol (R09835)
trans,trans-Farnesyl diphosphate <=> (+)-beta-Caryophyllene + Diphosphate (R09889)

[Pathways]
Sesquiterpenoid and triterpenoid biosynthesis (map00909)

[Functional classification]
Enzymes > 4. Lyases > 4.2  Carbon-oxygen lyases > 4.2.1  Hydro-lyases > 4.2.1.138  (+)-caryolan-1-ol synthase
Enzymes > 4. Lyases > 4.2  Carbon-oxygen lyases > 4.2.3  Acting on phosphates > 4.2.3.89  (+)-beta-caryophyllene synthase

[References]
Nakano C et al. Characterization of a novel sesquiterpene cyclase involved in (+)-caryolan-1-ol biosynthesis in Streptomyces griseus. J Biol Chem 286:27980-7 (2011) doi:10.1074/jbc.M111.265652
